MNXR169581: teichoic acid ribitol-phosphate primase

Reaction: CDP-L-ribitol (MNXM1092685) + 4-O-[(2R)-glycerylphospho]-N-acetyl-beta-D-mannosaminyl-(1->4)-N-acetyl-alpha-D-glucosaminyl di-trans,octa-cis-undecaprenyl diphosphate (MNXM162634) = CMP (MNXM1103302) + H(+) (MNXM1) + 4-O-[1-D-ribitylphospho-(2R)-1-glycerylphospho]-N-acetyl-beta-D-mannosaminyl-(1->4)-N-acetyl-alpha-D-glucosaminyl di-trans,octa-cis-undecaprenyl diphosphate (MNXM737078)
Mass and charge balanced.
EC numbers: 2.7.8.46 (teichoic acid ribitol-phosphate primase)

The same reaction in each source database:
- Rhea 50912: 4-O-[(2R)-glycerylphospho]-N-acetyl-beta-D-mannosaminyl-(1->4)-N-acetyl-alpha-D-glucosaminyl di-trans,octa-cis-undecaprenyl diphosphate + CDP-L-ribitol = 4-O-[1-D-ribitylphospho-(2R)-1-glycerylphospho]-N-acetyl-beta-D-mannosaminyl-(1->4)-N-acetyl-alpha-D-glucosaminyl di-trans,octa-cis-undecaprenyl diphosphate + CMP + H(+)
